3-oxo-(12Z,15Z,18Z,21Z,24Z,27Z)-triacontahexaenoyl-CoA (cpd40430) in ModelSEED biochemistry

formula C51H76N7O18P3S, charge -4; SMILES CC/C=C\C/C=C\C/C=C\C/C=C\C/C=C\C/C=C\CCCCCCCCC(=O)CC(=O)SCCNC(=O)CCNC(=O)[C@H](O)C(C)(C)COP(=O)([O-])OP(=O)([O-])OC[C@H]1O[C@@H](n2cnc3c(N)ncnc32)[C@H](O)[C@@H]1OP(=O)([O-])[O-]; InChIKey BFUZZODUNWZTTG-OOTIUQQPSA-J

Synonyms: (12Z,15Z,18Z,21Z,24Z,27Z)-3-ketotriacontahexaenoyl-CoA(4-); (12Z,15Z,18Z,21Z,24Z,27Z)-3-ketotriacontahexaenoyl-coenzyme A(4-); (12Z,15Z,18Z,21Z,24Z,27Z)-3-oxotriacontahexaenoyl-coenzyme A(4-); 3'-phosphonatoadenosine 5'-{3-[(3R)-3-hydroxy-2,2-dimethyl-4-({3-[(2-{[(12Z,15Z,18Z,21Z,24Z,27Z)-3-oxotriconta-12,15,18,21,24,27-hexaenoyl]sulfanyl}ethyl)amino]-3-oxopropyl}amino)-4-oxobutyl] diphosphate}; 3-keto-(12Z,15Z,18Z,21Z,24Z,27Z)-triacontahexaenoyl-CoA(4-); 3-oxo-(12Z,15Z,18Z,21Z,24Z,27Z)-triacontahexaenoyl-CoA(4-); 3-oxo-C30:6(omega-3)-CoA(4-); 3-oxo-all-cis-(omega-3)-triacontahexaenoyl-CoA(4-)

ChEBI 74313

Formed in:
- H+ + Malonyl-CoA + (10Z,13Z,16Z,19Z,22Z,25Z)-octacosahexaenoyl-CoA <=> CoA + CO2 + 3-oxo-(12Z,15Z,18Z,21Z,24Z,27Z)-triacontahexaenoyl-CoA (rxn50583)
Consumed in:
- NADPH + H+ + 3-oxo-(12Z,15Z,18Z,21Z,24Z,27Z)-triacontahexaenoyl-CoA <=> NADP + (3R)-hydroxy-(12Z,15Z,18Z,21Z,24Z,27Z)-triacontahexaenoyl-CoA (rxn51020)